MNXR207014: reaction in the MetaNetX namespace

Reaction: D-glucose 6-phosphate (MNXM1364111) + D-glucopyranose 1-phosphate (MNXM1364212) = alpha,alpha-trehalose 6-phosphate (MNXM448) + phosphate (MNXM9)
Mass and charge balanced.
Compounds:
- D-glucose 6-phosphate (MNXM1364111; chebi:61548), C6H11O9P, charge -2, SMILES O=P([O-])([O-])OC[C@H]1OC(O)[C@H](O)[C@@H](O)[C@@H]1O
- D-glucopyranose 1-phosphate (MNXM1364212; chebi:57629), C6H11O9P, charge -2, SMILES O=P([O-])([O-])OC1O[C@H](CO)[C@@H](O)[C@H](O)[C@H]1O
- alpha,alpha-trehalose 6-phosphate (MNXM448; chebi:58429), C12H21O14P, charge -2, SMILES O=P([O-])([O-])OC[C@H]1O[C@H](O[C@H]2O[C@H](CO)[C@@H](O)[C@H](O)[C@H]2O)[C@H](O)[C@@H](O)[C@@H]1O
- phosphate (MNXM9; chebi:43474), HO4P, charge -2, SMILES [H]OP(=O)([O-])[O-]

The same reaction in each source database:
- VMH TRE6PPGT: hydrogenphosphate + alpha,alpha-Trehalose 6-phosphate => D-Glucose 6-phosphate + D-Glucose 1-phosphate
